A KEGG ortholog group

Functional classification
* KEGG Orthology (KO) > Not Included in Pathway or Brite > Unclassified: metabolism > Enzymes with EC numbers
* Enzymes > 1. Oxidoreductases > 1.97  Other oxidoreductases > 1.97.1  Sole sub-subclass for oxidoreductases that do not belong in the other subclasses > 1.97.1.4  [formate-C-acetyltransferase]-activating enzyme

This ortholog is putative pyruvate formate lyase activating enzyme.
KEGG ortholog K04070
Symbol: pflX
EC: 1.97.1.4

Cross-references
* COG: COG1313
* GO: 0008862

References
* Buis JM and Broderick JB. Pyruvate formate-lyase activating enzyme: elucidation of a novel mechanism for glycyl radical formation. Arch Biochem Biophys 433:288-96 (2005) doi:10.1016/j.abb.2004.09.028
